SynGO synapse annotation of Rps24
GO-CAM causal activity model. Organism: Mus musculus.
Rationale: 14/5/2018 Pim rule: NAS_CPLX_2 rationale: Polyribosomes are present in dendritic spines (PMID:12165474, electron microscopy). The ribosome is the central holoenzyme in the process of "translation (GO:0006412)". RS24 is a generally accepted constituent of the ribosome that together with other ribosomal subunits contributes to the intrinsic activity of the ribosomal complex.. No functions of RS24 are known independent from the ribosomal complex. Inference to term "translation (GO:0006412)" occurs_in "postsynapse (GO:0098794:)" is trivial. C_ref CC: PMID:12165474 (dendritic spine head) P_inf CC: SynGO ID #3210 P_inf CC additional: - Distler et al.(2014), PMID:25211037, Table S1, prep:synapse Complex membership: RS24 protein is a fixed member of the 40S ribosomal subunit complex. - Shown in crystal structure (PMID:28138070, see Fig.1, name: es24) - GO annotations to "structural constituent of ribosome (GO:0003735)" (ISO and IEA). Experimental description: "In-depth protein profiling of the postsynaptic density from mouse hippocampus using data-independent acquisition proteomics."
Gene products: Rps24

Annotated activities:
1. activity of Rps24 [author statement without traceable support: PMID 25211037]
   part of: translation at postsynapse [PMID 25211037]